Organism: Homo sapiens

Regulation collected from pathway and interaction resources:
- DLG4 (MAGUK scaffold protein DLG4) activates [this gene product] [SIGNOR; PMID 21736948]
- SIGLEC8 (Sialic acid-binding Ig-like lectin 8) acts on [this gene product] [Cellinker; PMID 32589946]

Intercellular roles and location: adhesion, cell adhesion, cell surface, intracellular, ligand, plasma membrane, plasma membrane transmembrane, transmembrane, transmembrane predicted

Target: LRFN2
Identifier: Q9ULH4
Protein name: Leucine-rich repeat and fibronectin type-III domain-containing protein 2